Organism: Homo sapiens

Regulation collected from pathway and interaction resources:
- IL17A (Interleukin-17A) activates [this complex] [CellChatDB, Cellinker, ICELLNET, SIGNOR; PMID 19838198, 25204502, 9367539, 24011563, 32024054]
- IL17F (Interleukin-17F) acts on [this complex] [CellChatDB, CellPhoneDB, Cellinker, ICELLNET; PMID 19838198, 25204502, 24011563]
- IL17A+IL17F complex acts on [this complex] [CellChatDB, CellPhoneDB; PMID 24813051]

Intercellular roles and location: adhesion, cell adhesion, cell surface, extracellular, plasma membrane, plasma membrane transmembrane, receptor, transmembrane

Target: IL17RA+IL17RC
Identifier: complex of Q8NAC3_Q96F46